Type: protein
Organism: Homo sapiens

Curated causal relations that act on it:
- SOSTDC1 (Sclerostin domain-containing protein 1) down-regulates the activity of [this protein] (indirect).
  Evidence (PMID 22829579; Mus musculus): Our laboratory identified an almost twofold upregulation of sclerostin domain-containing 1 (Sostdc1; also referred to as WISE, USAG-1, ectodin), a dual Bmp/Wnt inhibitor, in postnatal day (P)1 pancreata from transgenic mice misexpressing hepatocyte nuclear factor (Hnf)6 in islet endocrine cells.

Regulated entity: WNT10A
Identifier: Q9GZT5
Protein name: Protein Wnt-10a